CBF2 regulon
Arabidopsis thaliana, AGRIS AtRegNet

Regulator gene: AT4G25470, C-repeat/DRE binding factor 2

Targets (1):
- CYP98A3 (AT2G40890), cytochrome P450, family 98, subfamily A, polypeptide 3: direct, PMID 25533953
